Pathway figure: Schematic representation of JA and ET function in herbivore-attacked tobacco plants
Paper: The role of jasmonic acid and ethylene crosstalk in direct defense of Nicotiana attenuata plants against chewing herbivores. Nawaporn Onkokesung, et al. Plant Signal Behav. 2010 Oct;5(10):1305-1307. PMC3115374, F2

Caption: Schematic representation of JA and ET function in herbivore-attacked tobacco plants. Herbivore attack, composed of wound signal and release of insect elicitors to the wounds, induces a strong burst of defense hormones, JA and ethylene. While both signals suppress local growth in attacked leaves, JA and ET are also required to trigger accumulation of root-produced nicotine alkaloid in local (attacked) and systemic (undamaged) tobacco leaves. In contrast, trypsin proteinase inhibitor (TPI) expression and protein activity in the leaves requires only JA signaling pathway that is independent of ET.
